Candidate Homo sapiens genes, from OCR of the figure and alias matching: PRKAB1, MTOR, PRKAG2, PRKAG3, PRKAA2, PRKAB2, PRKAA1, PRKAG1

Caption: The signaling pathways of this experiment. Salidroside exerted protective effects against hypoxic PASMCs via the upregulation of autophagy through both the AMPK-ULK1 (Ser 555) and AMPK-mTOR-ULK1 (Ser 757) pathways
Paper: Salidroside attenuates hypoxia-induced pulmonary arterial smooth muscle cell proliferation and apoptosis resistance by upregulating autophagy through the AMPK-mTOR-ULK1 pathway. Di Gui, et al. BMC Pulm Med. 2017;17:191. PMC5726034, F7
Pathway figure: The signaling pathways of this experiment
